Organism: Homo sapiens
Source: CORUM
Cell line: HeLa cells
Purification: cosedimentation through density gradient; molecular sieving
Reference: PMID 12006500

Subunits (9):
- CCNA2 (cyclin A2): Cyclin-A2
- RFC4 (replication factor C subunit 4): Replication factor C subunit 4
- POLA2 (DNA polymerase alpha 2, accessory subunit): DNA polymerase alpha subunit B
- RFC5 (replication factor C subunit 5): Replication factor C subunit 5
- POLA1 (DNA polymerase alpha 1, catalytic subunit): DNA polymerase alpha catalytic subunit
- RFC3 (replication factor C subunit 3): Replication factor C subunit 3
- RFC1 (replication factor C subunit 1): Replication factor C subunit 1
- RFC2 (replication factor C subunit 2): Replication factor C subunit 2
- CDK2 (cyclin dependent kinase 2): Cyclin-dependent kinase 2

Complex: RC sub-complex
RC complex might be regulated by specific cyclin/Cdk complexes (PMID:12006500).
Synonyms: Replication competent sub-complex
Functions: cell cycle checkpoint signaling; DNA binding; nucleus; chromosome; DNA replication
